pyrrolidine
Mus musculus, Comparative Toxicogenomics Database, MeSH C032519

Effects on cell and tissue processes:
- [bisphenol F affects heterocycle metabolic process] which results in decreased abundance of pyrrolidine, in Liver (PMID 38685157)
